Amiodarone
Xenopus tropicalis, Comparative Toxicogenomics Database, MeSH D000638

Effects on cell and tissue processes:
- Amiodarone affects metamorphosis, in Body Regions (PMID 32956954)
